Curated chemical-gene interactions, Comparative Toxicogenomics Database
Organism: Lumbriculus variegatus

Effects on cell and tissue processes:
- the compound results in increased positive regulation of heart rate, in Blood Vessels (PMID 34119654)

Compound: Ethinyl Estradiol (MeSH D004997)
